Causal activity model. Organism: Homo sapiens.

1. activity of CAD [direct assay: PMID 25678555]
   is causally upstream of or within UDP biosynthetic process [direct assay: PMID 25678555]

2. activity of CAD [direct assay: PMID 25678555]
   is causally upstream of or within 'de novo' UMP biosynthetic process [direct assay: PMID 25678555]

Gene products: CAD

Model: CAD (HGNC:1424)